oidia (ZFIN:ZDB-GENE-150701-8)
GO-CAM causal activity model. Organism: Danio rerio.

Annotated activities:
- ZDB-GENE-150701-8 acts causally upstream of or within habituation [PMID 25754827]